A KEGG ortholog group

## Reactions catalysed
  4-Nitrobenzoate + 2 NADPH + 2 H+ <=> 4-Hydroxylaminobenzoate + 2 NADP+ + H2O (R13557)

## Pathways
  Aminobenzoate degradation (map00627)
  Microbial metabolism in diverse environments (map01120)

Name of this ortholog: 4-nitrobenzoate reductase
KEGG ortholog K28519
Symbol: phnA
EC: 1.7.1.-

## Cross-references
  COG: COG0778

## References
  Cheng M et al. The low-nanomolar 4-nitrobenzoate-responsive repressor PnbX negatively regulates the actinomycete-derived 4-nitrobenzoate-degrading pnb locus. Environ Microbiol 23:7028-7041 (2021) PMID:34554625
